Swimming behavior enabled by wfs1a and wfs1b Drer
GO-CAM causal activity model. Organism: Danio rerio.

Activities:
1. activity of wfs1a [PMID 35138910]
   is causally upstream of or within swimming behavior [PMID 35138910]
2. activity of wfs1b [PMID 35138910]
   is causally upstream of or within swimming behavior [PMID 35138910]

Gene products: wfs1a, wfs1b